RHEA:34875: 2-oxepin-2(3H)-ylideneacetyl-CoA + NADP(+) + 2 H2O = 3-oxo-5,6-didehydrosuberyl-CoA + NADPH + 2 H(+)

Participants:
- 2-oxepin-2(3H)-ylideneacetyl-CoA [2-oxepin-2(3H)-ylideneacetyl-CoA(4−)]: CHEBI:63252; formula C29H38N7O18P3S, charge -4; SMILES CC(C)(COP(=O)([O-])OP(=O)([O-])OC[C@H]1O[C@@H](n2cnc3c(N)ncnc32)[C@H](O)[C@@H]1OP(=O)([O-])[O-])[C@@H](O)C(=O)NCCC(=O)NCCSC(=O)/C=C1/CC=CC=CO1
- NADP(+) [NADP(3−)]: CHEBI:58349; formula C21H25N7O17P3, charge -3; SMILES NC(=O)c1ccc[n+]([C@@H]2O[C@H](COP(=O)([O-])OP(=O)([O-])OC[C@H]3O[C@@H](n4cnc5c(N)ncnc54)[C@H](OP(=O)([O-])[O-])[C@@H]3O)[C@@H](O)[C@H]2O)c1
- 2 x H2O [water]: CHEBI:15377; formula H2O, charge 0; SMILES O
- 3-oxo-5,6-didehydrosuberyl-CoA [3-oxo-5,6-dehydrosuberyl-CoA(5−)]: CHEBI:63255; formula C29H39N7O20P3S, charge -5; SMILES CC(C)(COP(=O)([O-])OP(=O)([O-])OC[C@H]1O[C@@H](n2cnc3c(N)ncnc32)[C@H](O)[C@@H]1OP(=O)([O-])[O-])[C@@H](O)C(=O)NCCC(=O)NCCSC(=O)CC(=O)CC=CCC(=O)[O-]
- NADPH [NADPH(4−)]: CHEBI:57783; formula C21H26N7O17P3, charge -4; SMILES NC(=O)C1=CN([C@@H]2O[C@H](COP(=O)([O-])OP(=O)([O-])OC[C@H]3O[C@@H](n4cnc5c(N)ncnc54)[C@H](OP(=O)([O-])[O-])[C@@H]3O)[C@@H](O)[C@H]2O)C=CC1
- 2 x H(+) [hydron]: CHEBI:15378; formula H, charge 1; SMILES [H+]
Reaction SMILES (left to right): CC(C)(COP(=O)([O-])OP(=O)([O-])OC[C@H]1O[C@@H](N2C=NC3=C2N=CN=C3N)[C@H](O)[C@@H]1OP(=O)([O-])[O-])[C@@H](O)C(=O)NCCC(=O)NCCSC(=O)/C=C1/CC=CC=CO1.NC(=O)C1=CC=C[N+]([C@@H]2O[C@H](COP(=O)([O-])OP(=O)([O-])OC[C@H]3O[C@@H](N4C=NC5=C4N=CN=C5N)[C@H](OP(=O)([O-])[O-])[C@@H]3O)[C@@H](O)[C@H]2O)=C1.[H]O[H].[H]O[H]>>[H]C(CC(=O)[O-])=C([H])CC(=O)CC(=O)SCCNC(=O)CCNC(=O)[C@H](O)C(C)(C)COP(=O)([O-])OP(=O)([O-])OC[C@H]1O[C@@H](N2C=NC3=C2N=CN=C3N)[C@H](O)[C@@H]1OP(=O)([O-])[O-].NC(=O)C1=CN([C@@H]2O[C@H](COP(=O)([O-])OP(=O)([O-])OC[C@H]3O[C@@H](N4C=NC5=C4N=CN=C5N)[C@H](OP(=O)([O-])[O-])[C@@H]3O)[C@@H](O)[C@H]2O)C=CC1.[H+].[H+]
Status: approved, chemically balanced.
Cross-references: EcoCyc RXN0-6511; MetaCyc RXN0-6511

Literature: PMID:21296885, PMID:20660314
